MNXR102697: PI34P5K 18 2 18 2

Reaction: Pail345p hs 18 2 18 2 (MNXM147556) + ADP (MNXM40333) = Pail34p hs 18 2 18 2 (MNXM148405) + ATP (MNXM3)
Not balanced or not checked.
Compounds:
- Pail345p hs 18 2 18 2 (MNXM147556; biggM:pail345p_hs_18_2_18_2)
- ADP (MNXM40333; chebi:456216), C10H12N5O10P2, charge -3, SMILES NC1=NC=NC2=C1N=CN2[C@@H]1O[C@H](COP(=O)([O-])OP(=O)([O-])[O-])[C@@H](O)[C@H]1O
- Pail34p hs 18 2 18 2 (MNXM148405; biggM:pail34p_hs_18_2_18_2)
- ATP (MNXM3; chebi:30616), C10H12N5O13P3, charge -4, SMILES NC1=NC=NC2=C1N=CN2[C@@H]1O[C@H](COP(=O)([O-])OP(=O)([O-])OP(=O)([O-])[O-])[C@@H](O)[C@H]1O

The same reaction in each source database:
- BiGG PI34P5K_18_2_18_2 (PI34P5K 18 2 18 2): ADP C10H12N5O10P2 + H+ + Pail345p hs 18 2 18 2[c] = ATP C10H12N5O13P3 + Pail34p hs 18 2 18 2[c]
